WNT10A: pathway-derived functional interactions
Reactome functional interaction network. Organism: Homo sapiens.

WNT10A acts on [catalysis] CTNNB1, DVL1, DVL2, DVL3.
WNT10A is functionally linked, without direction, to [same complex, shared input] FZD1, FZD10, FZD2, FZD3, FZD4, FZD5, FZD6, FZD7, FZD8, FZD9, LRP5, LRP6.
WNT10A is inhibited by (-) [inhibition] CER1, SFRP4.